IL2-mediated signaling events
Signed pathway graph from NCI-PID. Organism: Homo sapiens.
Genes (32): BCL2, CDK2, CISH, DOK2, FOS, GAB2, GRB2, IFNG, IKZF3, IL2, IL2RA, JAK1, JAK3, JUN, LCK, MAPKAPK2, MYC, PPP2R5D, PRKCB, PRKCE, PTK2B, PTPN11, RAF1, RASA1, SHC1, SOCS1, SOCS2, SOCS3, SOS1, STAT1, STAT3, SYK

- GTP activates or gives rise to (+) GDP; RhoA/GTP
- Aiolos is released or formed from GTP, RAS family/GDP/Aiolos
- Aiolos activates or gives rise to (+) Aiolos
- Aiolos activates transcription of (+) BCL2
- IL2/IL2R beta/gamma/JAK1/LCK/JAK3 is a complex of IL2R gamma/JAK3, IL2R beta/JAK1/LCK, IL2
- IL2/IL2R beta/gamma/JAK1/LCK/JAK3 activates or gives rise to (+) PRKCB
- PRKCB promotes (+) T cell proliferation (process)
- RhoA/GDP activates or gives rise to (+) GDP; RhoA/GTP
- GDP is released or formed from GTP, RAS family/GDP/Aiolos
- ERK1-2 activates or gives rise to (+) ERK1-2-active
- IL2/IL2R beta/gamma/JAK1/Fyn/JAK3 is a complex of IL2R gamma/JAK3, IL2R beta/JAK1/Fyn, IL2
- IL2/IL2R alpha/beta/gamma/JAK1/LCK/JAK3 is a complex of IL2R gamma/JAK3/SOCS1, IL2R beta/JAK1/LCK/CISH, IL2R beta/JAK1/LCK/SOCS3, IL2R beta/JAK1/LCK/SOCS1, IL2R gamma/JAK3, IL2R beta/JAK1/LCK, IL2RA, IL2
- IL2/IL2R alpha/beta/gamma/JAK1/LCK/JAK3 activates or gives rise to (+) RhoA/GTP; SOCS3; DOK2; PRKCE
- IL2/IL2R alpha/beta/gamma/JAK1/LCK/JAK3 activates transcription of (+) SOCS3
- IL2/IL2R alpha/beta/gamma/JAK1/LCK/JAK3 promotes (+) positive regulation of cell-cell adhesion (process)
- PRKCE promotes (+) T cell proliferation (process)
- RasGAP/Dok-R is a complex of RASA1, DOK2
- SOCS3/RasGAP is a complex of RASA1, SOCS3
- RhoA/GTP activates transcription of (+) FOS
- IL2/IL2R alpha/beta/gamma/JAK1/LCK/JAK3/IRS1-2 is a complex of IRS1-2, IL2/IL2R alpha/beta/gamma/JAK1/LCK/JAK3
- PPP2R5D promotes (+) positive regulation of cell-cell adhesion (process)
- IL2/IL2R alpha/beta/gamma/JAK1/LCK/JAK3/PYK2 is a complex of PTK2B, IL2/IL2R alpha/beta/gamma/JAK1/LCK/JAK3
- IL2/IL2R alpha/beta/gamma/JAK1/LCK/JAK3/PYK2 promotes (+) cell proliferation (process)
- IL2/IL2R alpha/beta/gamma/JAK1/LCK/JAK3/SHC is a complex of SHC1, IL2/IL2R alpha/beta/gamma/JAK1/LCK/JAK3
- IL2/IL2R alpha/beta/gamma/JAK1/LCK/JAK3/SHC activates or gives rise to (+) p38alpha-beta-active; JNK1-2
- IL2/IL2R alpha/beta/gamma/JAK1/LCK/JAK3/SHC/GRB2/SOS1/GAB2 is a complex of GAB2/GRB2/SOS1, IL2/IL2R alpha/beta/gamma/JAK1/LCK/JAK3/SHC
- RAS family/GTP is a complex of RasGAP/Dok-R, SOCS3/RasGAP, IL2/IL2R alpha/beta/gamma/JAK1/LCK/JAK3/SHC/GRB2/SOS1/GAB2, GTP, RAS family/GDP/Aiolos
- RAS family/GTP activates or gives rise to (+) RAF1
- RAF1 activates or gives rise to (+) MEK1-2
- IL2R beta/JAK1/LCK/SOCS3/SOCS2 is a complex of SOCS2, IL2R beta/JAK1/LCK/SOCS3
- IL2R beta/JAK1/LCK/SOCS3/SOCS2 promotes (+) proteasomal ubiquitin-dependent protein catabolic process (process)
- IL2/IL2R alpha/beta/gamma/JAK1/LCK/JAK3/STAM1-2 is a complex of STAM1-2, IL2/IL2R alpha/beta/gamma/JAK1/LCK/JAK3
- IL2/IL2R alpha/beta/gamma/JAK1/LCK/JAK3/STAM1-2 activates transcription of (+) MYC
- STAT1 (dimer) is a complex of IL2/IL2R alpha/beta/gamma/JAK1/LCK/JAK3, STAT1
- STAT5 (dimer)-active is a complex of IL2R beta/JAK1/LCK/SOCS3, IL2R beta/JAK1/LCK/SOCS1, IL2/IL2R alpha/beta/gamma/JAK1/LCK/JAK3, STAT5
- IL2/IL2R alpha/beta/gamma/JAK1/LCK/JAK3/SYK is a complex of SYK, IL2/IL2R alpha/beta/gamma/JAK1/LCK/JAK3
- IL2/IL2R alpha/beta/gamma/JAK1/LCK/JAK3/SYK activates or gives rise to (+) PI3K
- IL2/IL2R alpha/beta/gamma/JAK1/LCK/JAK3/IRS1-2/PI3K is a complex of PI3K, IL2/IL2R alpha/beta/gamma/JAK1/LCK/JAK3/IRS1-2
- IL2/IL2R beta/gamma/JAK1/LCK/JAK3/PI3K is a complex of PI3K, IL2/IL2R beta/gamma/JAK1/LCK/JAK3
- IL2/IL2R beta/gamma/JAK1/Fyn/JAK3/PI3K is a complex of PI3K, IL2/IL2R beta/gamma/JAK1/Fyn/JAK3
- p38alpha-beta activates or gives rise to (+) p38alpha-beta-active
- p38alpha-beta-active activates or gives rise to (+) MAPKAPK2
- p38alpha-beta-active promotes (+) T cell proliferation (process)
- ERK1-2-active activates or gives rise to (+) CDK2
- ERK1-2-active activates transcription of (+) JUN; FOS; IFNG
- ERK1-2-active promotes (+) natural killer cell mediated cytotoxicity (process)
- IL2/IL2R alpha/beta/gamma/JAK1/LCK/JAK3/SHC/GRB2/SOS1/GAB2/SHP2 is a complex of ERK1-2-active, SHP2, IL2/IL2R alpha/beta/gamma/JAK1/LCK/JAK3/SHC/GRB2/SOS1/GAB2
- IL2/IL2R alpha/beta/gamma/JAK1/LCK/JAK3/SHC/GAB2/GRB2/SOS1/SHP2/PI3K is a complex of RhoA/GTP, PI3K, IL2/IL2R alpha/beta/gamma/JAK1/LCK/JAK3/SHC/GRB2/SOS1/GAB2/SHP2
- IL2/IL2R alpha/beta/gamma/JAK1/LCK/JAK3/SHC/GAB2/GRB2/SOS1/SHP2/PI3K activates or gives rise to (+) MEK1-2
- MEK1-2 activates or gives rise to (+) ERK1-2-active
- STAT3 (dimer) is a complex of MEK1-2, IL2/IL2R alpha/beta/gamma/JAK1/LCK/JAK3, STAT3
- IL2/IL2R alpha/beta/gamma/JAK1/LCK/JAK3/SHC/GRB2/SOS1/GAB2/ERK1-2 is a complex of ERK1-2-active, SHP2, IL2/IL2R alpha/beta/gamma/JAK1/LCK/JAK3/SHC/GRB2/SOS1/GAB2
- CDK2 promotes (+) G1/S transition of mitotic cell cycle (process)